Reaction catalysed:
- L-prolyl-[collagen] + 2-oxoglutarate + O2 = trans-4-hydroxy-L-prolyl-[collagen] + succinate + CO2
Rhea reactions: L-prolyl-[collagen] + 2-oxoglutarate + O2 = trans-4-hydroxy-L-prolyl-[collagen] + succinate + CO2 (RHEA:18945)
Cofactors recorded on its proteins: L-ascorbate (29), Fe(2+) (28), Fe cation (1)

Swiss-Prot proteins (29 in 9 organisms):
- Acanthamoeba polyphaga mimivirus (APMV): MIMI_L593 (Q5UP57)
- Arabidopsis thaliana (Mouse-ear cress): P4H10 (F4JZ24), P4H11 (Q9SZT0), P4H12 (Q8GXT7), P4H13 (F4ILF8), P4H1 (Q9ZW86), P4H2 (F4JAU3), P4H3 (Q9LN20), P4H4 (Q8LAN3), P4H5 (Q24JN5), P4H6 (F4J0A8), P4H7 (Q8L970), P4H8 (F4JNU8), P4H9 (Q8VZJ7)
- Bos taurus (Bovine): P4HA1 (Q1RMU3), P4HA3 (Q75UG4)
- Caenorhabditis elegans: dpy-18 (Q10576), phy-2 (Q20065)
- Gallus gallus (Chicken): P4HA1 (P16924), P4HA2 (Q5ZLK5)
- Homo sapiens (Human): P4HA1 (P13674), P4HA2 (O15460), P4HA3 (Q7Z4N8)
- Mus musculus (Mouse): P4ha1 (Q60715), P4ha2 (Q60716), P4ha3 (Q6W3F0)
- Pongo abelii (Sumatran orangutan) (Pongo pygmaeus abelii): P4HA1 (Q5RAG8)
- Rattus norvegicus (Rat): P4ha1 (P54001), P4ha3 (Q6W3E9)

This is EC 1.14.11.2, procollagen-proline 4-dioxygenase.
Other names: procollagen-proline,2-oxoglutarate-4-dioxygenase; procollagen-proline dioxygenase; proline,2-oxoglutarate 4-dioxygenase; proline hydroxylase; prolyl 4-hydroxylase; prolyl hydroxylase; protocollagen hydroxylase
Class: Oxidoreductases (EC 1.-.-.-) > Acting on paired donors, with incorporation or reduction of molecular oxygen. The oxygen incorporated need not be derived from O2 (EC 1.14.-.-) > With 2-oxoglutarate as one donor, and incorporation of one atom each of oxygen into both donors (EC 1.14.11.-)
Comments:
- The enzyme, which is located within the lumen of the endoplasmic reticulum, catalyzes the 4-hydroxylation of prolines in -X-Pro-Gly-sequences.
- The 4-hydroxyproline residues are essential for the formation of the collagen triple helix.
- The enzyme forms a complex with protein disulfide isomerase and acts not only on procollagen but also on more than 15 other proteins that have collagen-like domains.
